Reaction: S-adenosylmethioninamine:spermidine 3-aminopropyltransferase
KEGG reaction R02869

Equation:
S-Adenosylmethioninamine + Spermidine <=> 5'-Methylthioadenosine + Spermine

Compounds:
5'-Methylthioadenosine (C00170, C11H15N5O3S)
Spermidine (C00315, C7H19N3)
Spermine (C00750, C10H26N4)
S-Adenosylmethioninamine (C01137, C14H23N6O3S)

Substrate-product pairs:
5'-Methylthioadenosine / S-Adenosylmethioninamine (RC00021)
Spermidine / Spermine (RC00053)

Pathways:
Cysteine and methionine metabolism (map00270)
Arginine and proline metabolism (map00330)
Glutathione metabolism (map00480)
Metabolic pathways (map01100)

Enzymes:
spermine synthase (EC 2.5.1.22)

Orthologs:
spermine synthase (SMS, K00802): human SMS; budding yeast SPE4

Cross-references:
RHEA: 19976
